MNXR120720: mycolipanoate synthase

Reaction: eicosanoyl-CoA (MNXM1103962) + 3 (S)-methylmalonyl-CoA (MNXM1107904) + a holo mycolipanoic acid synthase (MNXM162917) + 9 H(+) (MNXM1) + 6 NADPH (MNXM738702) = 3 CO2 (MNXM13) + C29-mycolipanoyl-[mycolipanoic acid synthase] (MNXM167358) + 6 NADP(+) (MNXM5) + 4 CoA (MNXM727276) + 3 H2O (WATER)
Mass and charge balanced.
Compounds:
- eicosanoyl-CoA (MNXM1103962; chebi:57380), C41H70N7O17P3S, charge -4, SMILES CCCCCCCCCCCCCCCCCCCC(=O)SCCNC(=O)CCNC(=O)[C@H](O)C(C)(C)COP(=O)([O-])OP(=O)([O-])OC[C@H]1O[C@@H](N2C=NC3=C2N=CN=C3N)[C@H](O)[C@@H]1OP(=O)([O-])[O-]
- (S)-methylmalonyl-CoA (MNXM1107904; chebi:57327), C25H35N7O19P3S, charge -5, SMILES C[C@@H](C(=O)[O-])C(=O)SCCNC(=O)CCNC(=O)[C@H](O)C(C)(C)COP(=O)([O-])OP(=O)([O-])OC[C@H]1O[C@@H](N2C=NC3=C2N=CN=C3N)[C@H](O)[C@@H]1OP(=O)([O-])[O-]
- a holo mycolipanoic acid synthase (MNXM162917; metacycM:MSL3), C14H25N3O8PS*2, charge -1, SMILES [*]N[C@@H](COP(=O)([O-])OCC(C)(C)[C@@H](O)C(=O)NCCC(=O)NCCS)C([*])=O
- H(+) (MNXM1; mnx:PROTON), H, charge 1, SMILES [H+]
- NADPH (MNXM738702; chebi:57783), C21H26N7O17P3, charge -4, SMILES NC(=O)C1=CN([C@@H]2O[C@H](COP(=O)([O-])OP(=O)([O-])OC[C@H]3O[C@@H](N4C=NC5=C4N=CN=C5N)[C@H](OP(=O)([O-])[O-])[C@@H]3O)[C@@H](O)[C@H]2O)C=CC1
- CO2 (MNXM13; chebi:16526), CO2, charge 0, SMILES O=C=O
- C29-mycolipanoyl-[mycolipanoic acid synthase] (MNXM167358; metacycM:C29-Mycolipanoyl-MSL3), C43H81N3O9PS*2, charge -1, SMILES [*]N[C@@H](COP(=O)([O-])OCC(C)(C)[C@@H](O)C(=O)NCCC(=O)NCCSC(=O)[C@@H](C)C[C@@H](C)C[C@@H](C)CCCCCCCCCCCCCCCCCCCC)C([*])=O
- NADP(+) (MNXM5; chebi:58349), C21H25N7O17P3, charge -3, SMILES NC(=O)C1=CC=C[N+]([C@@H]2O[C@H](COP(=O)([O-])OP(=O)([O-])OC[C@H]3O[C@@H](N4C=NC5=C4N=CN=C5N)[C@H](OP(=O)([O-])[O-])[C@@H]3O)[C@@H](O)[C@H]2O)=C1
- CoA (MNXM727276; chebi:57287), C21H32N7O16P3S, charge -4, SMILES CC(C)(COP(=O)([O-])OP(=O)([O-])OC[C@H]1O[C@@H](N2C=NC3=C2N=CN=C3N)[C@H](O)[C@@H]1OP(=O)([O-])[O-])[C@@H](O)C(=O)NCCC(=O)NCCS
- H2O (WATER; mnx:WATER), H2O, charge 0, SMILES [H]O[H]
EC numbers: 2.3.1.252 (mycolipanoate synthase)

The same reaction in each source database:
- MetaCyc RXN-17180: arachidoyl-CoA + 3 (S)-methylmalonyl-CoA + 6 NADPH + 9 H+ + a holo mycolipanoic acid synthase => C29-mycolipanoyl-[mycolipanoic acid synthase] + 4 coenzyme A + 3 CO2 + 6 NADP+ + 3 H2O
